# Nonclassical MHC Ib complex, HLA-F-B2M
Organism: Homo sapiens
Complex Portal accession: CPX-26548
Assembly: Heterotrimer

Antigen-presenting major histocompatibility complex which presents the bound peptide antigen to CD8+ cytotoxic T-lymphocytes. The complex assembles in the endoplasmic reticulum and is transported to the cell surface. Peptide-bound HLA-F-B2M acts as a ligand for LILRB1 inhibitory receptor, a major player in maternal-fetal tolerance.

Properties: Two membrane-distal domains (alpha-1 and alpha-2) form a groove that binds to a peptide of 8-11 amino acids. B2M stabilizes the conformational orientation of the peptide binding groove associating with a third domain (alpha-3) and restricts the peptide length in the groove. HLA-F shares the highly conserved MHC fold but with a partially open-ended groove.

Gene Ontology: regulation of natural killer cell mediated immunity (GO:0002715); antigen processing and presentation of exogenous peptide antigen via MHC class Ib (GO:0002477); MHC class I receptor activity (GO:0032393); MHC class Ib protein complex (GO:0032398)

Components:
- peptide antigen (CHEBI:166824), 1 copy
- HLA-F (HLA class I histocompatibility antigen, alpha chain F, UniProt P30511), 1 copy
- B2M (Beta-2-microglobulin, UniProt P61769), 1 copy

Reactome: R-HSA-167755
Evidence: physical interaction evidence used in manual assertion (ECO:0000353); wwpdb:5IUE
References: PMID 28636952